MNXR135164: NADPH2:quinone oxidoreductase

Reaction: NADP(+) + Semidione = NADPH + 1,4-benzoquinone
Not balanced or not checked.
Compounds:
- NADP(+) (MNXM5; chebi:58349), C21H25N7O17P3, charge -3, SMILES NC(=O)C1=CC=C[N+]([C@@H]2O[C@H](COP(=O)([O-])OP(=O)([O-])OC[C@H]3O[C@@H](N4C=NC5=C4N=CN=C5N)[C@H](OP(=O)([O-])[O-])[C@@H]3O)[C@@H](O)[C@H]2O)=C1
- Semidione (MNXM730661; seedM:cpd12695)
- NADPH (MNXM738702; chebi:57783), C21H26N7O17P3, charge -4, SMILES NC(=O)C1=CN([C@@H]2O[C@H](COP(=O)([O-])OP(=O)([O-])OC[C@H]3O[C@@H](N4C=NC5=C4N=CN=C5N)[C@H](OP(=O)([O-])[O-])[C@@H]3O)[C@@H](O)[C@H]2O)C=CC1
- 1,4-benzoquinone (MNXM740100; chebi:16509), C6H4O2, charge 0, SMILES O=C1C=CC(=O)C=C1
EC numbers: 1.6.5.5 (NADPH:quinone reductase)

The same reaction in each source database:
- ModelSEED rxn06159 (NADPH2:quinone oxidoreductase): NADPH + H+ + Chinone = NADP + Semidione
